Tfrc
Organism: Mus musculus
Protein name: Transferrin receptor protein 1

Ligands in cell-cell communication lists:
- Trf: listed by Baccin 2020, CellTalkDB, ConnectomeDB2025, LIANA mouse consensus, NicheNet v1; inferred from the human pair; secreted ligand; curators' verdict: irrelevant; PMID 30034931, 29969719, 31456203, 29388418, 12210842, 15056661, 6268632, 6270680, 16354665
- B2m (Beta-2-microglobulin): listed by Cain 2020, LIANA mouse consensus, OmniPath ligrecextra, Skelly 2018; PMID 32196115, 17145710, 10638746, 20133674
- Ltf (Lactotransferrin): listed by Cain 2020, LIANA mouse consensus, OmniPath ligrecextra, Skelly 2018; PMID 32196115
- Apob (Apolipoprotein B-100): listed by NicheNet v1; predicted
- Avp (Vasopressin-neurophysin 2-copeptin): listed by NicheNet v1; predicted
- Clstn1 (Calsyntenin-1): listed by NicheNet v1; predicted
- Dlk1 (Protein delta homolog 1): listed by NicheNet v1; predicted
- Egf (Pro-epidermal growth factor): listed by NicheNet v1; predicted
- Fn1 (Fibronectin): listed by NicheNet v1; predicted
- Iron: listed by MEBOCOST; metabolite receptor; PMID 21326867, 27773819, 22237814, 31401526, 23115478, 24890018, 33393230, 18603562, 25550467, 33693820, 23416069, 30076742, 32672503, 34389031, 34386079
- Itga4 (Integrin alpha-4): listed by NicheNet v1; predicted
- Lgals3 (Galectin-3): listed by NicheNet v1; predicted
- Meltf (Melanotransferrin): listed by OmniPath ligrecextra; PMID 12688510
- Tf (Serotransferrin): listed by OmniPath ligrecextra; stimulation; PMID 20404192, 6270680, 14691533, 14980223, 16354665, 16271884, 12210842, 17145710, 6268632, 21788477, 9546397, 11027676, 29302006, 29950717
- Tnfsf13b (Tumor necrosis factor ligand superfamily member 13B): listed by LIANA mouse consensus
- Vcam1 (Vascular cell adhesion protein 1): listed by NicheNet v1; predicted
- Wnt5a (Protein Wnt-5a): listed by NicheNet v1; predicted